An enzyme

This enzyme is Transferred to 1.17.1.9.
EC 1.2.1.2
Class: Oxidoreductases > Acting on the aldehyde or oxo group of donors > With NAD+ or NADP+ as acceptor

Comment:
- Transferred entry: formate dehydrogenase. Now EC 1.17.1.9, formate dehydrogenase

History:
- EC 1.2.1.2 created 1961, deleted 2017
